Curated chemical-gene interactions, Comparative Toxicogenomics Database (part 3 of 18)
Organism: Homo sapiens

- 2-(2-amino-3-methoxyphenyl)-4H-1-benzopyran-4-one inhibits the reaction [the compound results in increased expression of CCL2 mRNA] (PMID 19132243)
- 2-(2-amino-3-methoxyphenyl)-4H-1-benzopyran-4-one inhibits the reaction [the compound results in increased expression of CCL2 protein] (PMID 19132243)
- aspalathin inhibits the reaction [the compound results in increased expression of CCL2 mRNA] (PMID 25338943)
- aspalathin inhibits the reaction [the compound results in increased expression of CCL2 protein] (PMID 25338943)
- Aspirin inhibits the reaction [the compound results in increased expression of CCL2 mRNA] (PMID 16600694)
- Aspirin inhibits the reaction [the compound results in increased expression of CCL2 protein] (PMID 16600694)
- Aspirin inhibits the reaction [the compound results in increased secretion of CCL2 protein] (PMID 16600694)
- Bezafibrate inhibits the reaction [[osteum co-treated with Palmitic Acid co-treated with the compound co-treated with INS protein co-treated with TNF protein co-treated with IL1B protein co-treated with TNF protein] results in increased secretion of CCL2 protein] (PMID 32613381)
- CCL2 mRNA affects the reaction [the compound results in increased expression of CCN2 protein] (PMID 21367880)
- chromic chloride inhibits the reaction [the compound results in increased secretion of CCL2 protein] (PMID 17665966)
- chromium nicotinic acid complex inhibits the reaction [the compound results in increased secretion of CCL2 protein] (PMID 17665966)
- Clofibrate inhibits the reaction [the compound results in increased expression of CCL2 mRNA] (PMID 16600694, 19132243)
- Clofibrate inhibits the reaction [the compound results in increased expression of CCL2 protein] (PMID 16600694, 19132243)
- Clofibrate inhibits the reaction [the compound results in increased secretion of CCL2 protein] (PMID 16600694)
- diphenyleneiodonium inhibits the reaction [the compound results in increased expression of CCL2 mRNA] (PMID 16600694)
- diphenyleneiodonium inhibits the reaction [the compound results in increased secretion of CCL2 protein] (PMID 16600694)
- Fenofibrate inhibits the reaction [the compound results in increased expression of CCL2 mRNA] (PMID 16600694, 19132243)
- Fenofibrate inhibits the reaction [the compound results in increased expression of CCL2 protein] (PMID 16600694, 19132243)
- Fenofibrate inhibits the reaction [the compound results in increased secretion of CCL2 protein] (PMID 16600694)
- Fenofibrate inhibits the reaction [[osteum co-treated with Palmitic Acid co-treated with the compound co-treated with INS protein co-treated with TNF protein co-treated with IL1B protein co-treated with TNF protein] results in increased secretion of CCL2 protein] (PMID 32613381)
- [the compound co-treated with fatostatin] results in increased expression of CCL2 mRNA (PMID 29420703)
- the compound inhibits the reaction [Fructose results in increased secretion of CCL2 protein] (PMID 19158351)
- HTS 466284 inhibits the reaction [the compound results in increased expression of CCL2 mRNA] (PMID 21367880)
- isoangustone A inhibits the reaction [the compound results in increased expression of CCL2 mRNA] (PMID 21367880)
- lanifibranor inhibits the reaction [[osteum co-treated with Palmitic Acid co-treated with the compound co-treated with INS protein co-treated with TNF protein co-treated with IL1B protein co-treated with TNF protein] results in increased secretion of CCL2 protein] (PMID 32613381)
- manganese chloride inhibits the reaction [the compound results in increased secretion of CCL2 protein] (PMID 23329836)
- nothofagin inhibits the reaction [the compound results in increased expression of CCL2 mRNA] (PMID 25338943)
- nothofagin inhibits the reaction [the compound results in increased expression of CCL2 protein] (PMID 25338943)
- [osteum co-treated with Palmitic Acid co-treated with the compound co-treated with INS protein co-treated with TNF protein co-treated with IL1B protein co-treated with TNF protein] results in increased expression of CCL2 mRNA (PMID 32613381)
- [osteum co-treated with Palmitic Acid co-treated with the compound co-treated with INS protein co-treated with TNF protein co-treated with IL1B protein co-treated with TNF protein] results in increased secretion of CCL2 protein (PMID 32613381)
- picolinic acid inhibits the reaction [the compound results in increased secretion of CCL2 protein] (PMID 17665966)
- Pioglitazone inhibits the reaction [[osteum co-treated with Palmitic Acid co-treated with the compound co-treated with INS protein co-treated with TNF protein co-treated with IL1B protein co-treated with TNF protein] results in increased secretion of CCL2 protein] (PMID 32613381)
- psicose inhibits the reaction [the compound results in increased expression of CCL2 mRNA] (PMID 17655880)
- psicose inhibits the reaction [the compound results in increased expression of CCL2 protein] (PMID 17655880)
- pyrrolidine dithiocarbamic acid inhibits the reaction [the compound results in increased expression of CCL2 mRNA] (PMID 16600694)
- pyrrolidine dithiocarbamic acid inhibits the reaction [the compound results in increased secretion of CCL2 protein] (PMID 16600694)
- (R)-2-(3-((benzoxazol-2-yl-d4 (3-(4-methoxyphenoxy-d7)propyl)amino)methyl)phenoxy) butanoic acid inhibits the reaction [[osteum co-treated with Palmitic Acid co-treated with the compound co-treated with INS protein co-treated with TNF protein co-treated with IL1B protein co-treated with TNF protein] results in increased secretion of CCL2 protein] (PMID 32613381)
- [Resveratrol affects the localization of RELA protein] inhibits the reaction [the compound results in increased expression of CCL2 mRNA] (PMID 24436987, 24513509)
- [Resveratrol affects the localization of RELA protein] inhibits the reaction [the compound results in increased expression of CCL2 protein] (PMID 24436987, 24513509)
- Resveratrol inhibits the reaction [the compound results in increased expression of CCL2 mRNA] (PMID 24436987)
- Resveratrol inhibits the reaction [the compound results in increased expression of CCL2 protein] (PMID 24436987)
- Rosiglitazone inhibits the reaction [[osteum co-treated with Palmitic Acid co-treated with the compound co-treated with INS protein co-treated with TNF protein co-treated with IL1B protein co-treated with TNF protein] results in increased secretion of CCL2 protein] (PMID 32613381)
- saroglitazar inhibits the reaction [[osteum co-treated with Palmitic Acid co-treated with the compound co-treated with INS protein co-treated with TNF protein co-treated with IL1B protein co-treated with TNF protein] results in increased secretion of CCL2 protein] (PMID 32613381)
- SB 203580 inhibits the reaction [the compound results in increased expression of CCL2 mRNA] (PMID 16143069, 17655880, 19132243)
- SB 203580 inhibits the reaction [the compound results in increased expression of CCL2 protein] (PMID 19132243)
- Selenium inhibits the reaction [the compound results in increased expression of CCL2 mRNA] (PMID 16143069)
- Tosylphenylalanyl Chloromethyl Ketone inhibits the reaction [the compound results in increased expression of CCL2 mRNA] (PMID 16600694)
- Tosylphenylalanyl Chloromethyl Ketone inhibits the reaction [the compound results in increased secretion of CCL2 protein] (PMID 16600694)
- [osteum co-treated with Palmitic Acid co-treated with the compound co-treated with INS protein co-treated with TNF protein co-treated with IL1B protein co-treated with TNF protein] results in increased expression of CCL5 mRNA (PMID 32613381)
- 2-(2-amino-3-methoxyphenyl)-4H-1-benzopyran-4-one inhibits the reaction [the compound results in increased expression of CCN2 protein] (PMID 19369054)
- bisindolylmaleimide I inhibits the reaction [the compound results in increased expression of CCN2 mRNA] (PMID 10026205)
- Cadmium inhibits the reaction [the compound results in increased expression of CCN2 protein] (PMID 19369054)
- SB 203580 inhibits the reaction [the compound results in increased expression of CCN2 protein] (PMID 19369054)
- Zinc inhibits the reaction [the compound results in increased expression of CCN2 protein] (PMID 19369054)
- [the compound co-treated with Resveratrol] results in decreased expression of CCND1 mRNA (PMID 24064760)
- Resveratrol inhibits the reaction [the compound results in increased expression of CCND1 mRNA] (PMID 27049278)
- CD14 protein affects the reaction [the compound promotes the reaction [Lipopolysaccharides results in increased secretion of MMP1 protein]] (PMID 18180316)
- Curcumin inhibits the reaction [the compound promotes the reaction [Lipopolysaccharides results in increased expression of CD14 protein]] (PMID 18180316)
- the compound promotes the reaction [Lipopolysaccharides results in increased expression of CD14 protein] (PMID 18180316)
- 2-(2,6-dimethyl-4-(3-(4-(methylthio)phenyl)-3-oxo-1-propenyl)phenoxyl)-2-methylpropanoic acid inhibits the reaction [[osteum co-treated with Palmitic Acid co-treated with the compound co-treated with INS protein co-treated with TNF protein co-treated with IL1B protein co-treated with TNF protein] results in decreased expression of CD36 mRNA] (PMID 32613381)
- Fenofibrate inhibits the reaction [[osteum co-treated with Palmitic Acid co-treated with the compound co-treated with INS protein co-treated with TNF protein co-treated with IL1B protein co-treated with TNF protein] results in decreased expression of CD36 mRNA] (PMID 32613381)
- lanifibranor inhibits the reaction [[osteum co-treated with Palmitic Acid co-treated with the compound co-treated with INS protein co-treated with TNF protein co-treated with IL1B protein co-treated with TNF protein] results in decreased expression of CD36 mRNA] (PMID 32613381)
- [osteum co-treated with Palmitic Acid co-treated with the compound co-treated with INS protein co-treated with TNF protein co-treated with IL1B protein co-treated with TNF protein] results in decreased expression of CD36 mRNA (PMID 32613381)
- Pioglitazone inhibits the reaction [[osteum co-treated with Palmitic Acid co-treated with the compound co-treated with INS protein co-treated with TNF protein co-treated with IL1B protein co-treated with TNF protein] results in decreased expression of CD36 mRNA] (PMID 32613381)
- (R)-2-(3-((benzoxazol-2-yl-d4 (3-(4-methoxyphenoxy-d7)propyl)amino)methyl)phenoxy) butanoic acid inhibits the reaction [[osteum co-treated with Palmitic Acid co-treated with the compound co-treated with INS protein co-treated with TNF protein co-treated with IL1B protein co-treated with TNF protein] results in decreased expression of CD36 mRNA] (PMID 32613381)
- Rosiglitazone inhibits the reaction [[osteum co-treated with Palmitic Acid co-treated with the compound co-treated with INS protein co-treated with TNF protein co-treated with IL1B protein co-treated with TNF protein] results in decreased expression of CD36 mRNA] (PMID 32613381)
- saroglitazar inhibits the reaction [[osteum co-treated with Palmitic Acid co-treated with the compound co-treated with INS protein co-treated with TNF protein co-treated with IL1B protein co-treated with TNF protein] results in decreased expression of CD36 mRNA] (PMID 32613381)
- 4-(4-((5-(4,5-dimethyl-2-nitrophenyl)-2-furanyl)methylene)-4,5-dihydro-3-methyl-5-oxo-1H-pyrazol-1-yl)benzoic acid inhibits the reaction [the compound results in decreased expression of CDH1 protein] (PMID 26045780)
- aucubin inhibits the reaction [[the compound co-treated with TGFB1 protein] results in decreased expression of CDH1 protein] (PMID 35961541)
- DKK1 protein inhibits the reaction [the compound results in decreased expression of CDH1 mRNA] (PMID 29163160)
- DKK1 protein inhibits the reaction [the compound results in decreased expression of CDH1 protein] (PMID 29163160)
- [the compound co-treated with TGFB1 protein] results in decreased expression of CDH1 protein (PMID 21829520, 35961541)
- MAPK14 protein promotes the reaction [[the compound co-treated with TGFB1 protein] results in decreased expression of CDH1 protein] (PMID 21829520)
- MAPK14 protein promotes the reaction [the compound results in decreased expression of CDH1 protein] (PMID 21829520)
- [the compound deficiency co-treated with Oxygen deficiency] results in decreased expression of and affects the localization of CDH5 protein (PMID 38528077)
- [the compound deficiency co-treated with Oxygen deficiency] results in increased localization of CDH5 protein (PMID 38528077)
- nuciferine inhibits the reaction [[the compound deficiency co-treated with Oxygen deficiency] results in increased localization of CDH5 protein] (PMID 38528077)
- Wortmannin inhibits the reaction [nuciferine inhibits the reaction [[the compound deficiency co-treated with Oxygen deficiency] results in increased localization of CDH5 protein]] (PMID 38528077)
- 2-(2-amino-3-methoxyphenyl)-4H-1-benzopyran-4-one inhibits the reaction [Phytic Acid inhibits the reaction [the compound results in increased expression of CDKN1A mRNA]] (PMID 38000455)
- 2-(2-amino-3-methoxyphenyl)-4H-1-benzopyran-4-one inhibits the reaction [Phytic Acid inhibits the reaction [the compound results in increased expression of CDKN1A protein]] (PMID 38000455)
- CDKN1A protein affects the reaction [the compound results in increased expression of GLB1 protein] (PMID 38483099)
- Fluorometholone inhibits the reaction [the compound results in increased expression of CDKN1A protein] (PMID 35264022)
- [the compound co-treated with Deferoxamine] results in increased expression of CDKN1A mRNA (PMID 33962019)
- Melatonin inhibits the reaction [[the compound co-treated with Deferoxamine] results in increased expression of CDKN1A mRNA] (PMID 33962019)
- Melatonin inhibits the reaction [the compound results in increased expression of CDKN1A protein] (PMID 38000455)
- [Palmitic Acid co-treated with the compound] results in increased expression of CDKN1A mRNA (PMID 24451382)
- Phytic Acid inhibits the reaction [the compound results in increased expression of CDKN1A mRNA] (PMID 38000455)
- Phytic Acid inhibits the reaction [the compound results in increased expression of CDKN1A protein] (PMID 38000455)
- Resveratrol inhibits the reaction [the compound results in increased expression of CDKN1A mRNA] (PMID 27049278)
- SIRT1 protein mutant form inhibits the reaction [[Palmitic Acid co-treated with the compound] results in increased expression of CDKN1A mRNA] (PMID 24451382)
- TAS1R1 protein affects the reaction [the compound results in decreased expression of CDKN1A protein] (PMID 33992720)
- [the compound co-treated with Deferoxamine] results in increased expression of CDKN1B mRNA (PMID 33962019)
- Melatonin inhibits the reaction [[the compound co-treated with Deferoxamine] results in increased expression of CDKN1B mRNA] (PMID 33962019)
- CDKN2A protein affects the reaction [the compound results in increased expression of GLB1 protein] (PMID 38483099)
- SIRT3 protein inhibits the reaction [the compound results in increased expression of CDKN2A protein alternative form] (PMID 23494737)
- cobaltiprotoporphyrin inhibits the reaction [the compound results in decreased expression of CEACAM1 mRNA] (PMID 19924377)
- cobaltiprotoporphyrin inhibits the reaction [the compound results in decreased secretion of CEACAM1 protein] (PMID 19924377)
- CEBPA protein affects the reaction [the compound results in increased expression of and results in increased secretion of EDN1 protein] (PMID 24376792)
- CEBPA protein affects the reaction [the compound results in increased expression of EDN1 mRNA] (PMID 24376792)
- the compound promotes the reaction [CEBPA protein binds to EDN1 promoter] (PMID 24376792)
- the compound results in increased localization of and results in increased activity of CEBPA protein (PMID 24376792)
- pyrazolanthrone inhibits the reaction [the compound results in increased localization of and results in increased activity of CEBPA protein] (PMID 24376792)
- SB 203580 inhibits the reaction [the compound results in increased localization of and results in increased activity of CEBPA protein] (PMID 24376792)
- U 0126 inhibits the reaction [the compound results in increased localization of and results in increased activity of CEBPA protein] (PMID 24376792)
- CEBPB protein affects the reaction [the compound results in increased expression of and results in increased secretion of EDN1 protein] (PMID 24376792)
- CEBPB protein affects the reaction [the compound results in increased expression of EDN1 mRNA] (PMID 24376792)
- the compound promotes the reaction [CEBPB protein binds to EDN1 promoter] (PMID 24376792)
- the compound results in increased localization of and results in increased activity of CEBPB protein (PMID 24376792)
- pyrazolanthrone inhibits the reaction [the compound results in increased localization of and results in increased activity of CEBPB protein] (PMID 24376792)
- SB 203580 inhibits the reaction [the compound results in increased localization of and results in increased activity of CEBPB protein] (PMID 24376792)
- U 0126 inhibits the reaction [the compound results in increased localization of and results in increased activity of CEBPB protein] (PMID 24376792)
- CEBPD protein affects the reaction [the compound results in increased expression of and results in increased secretion of EDN1 protein] (PMID 24376792)
- CEBPD protein affects the reaction [the compound results in increased expression of EDN1 mRNA] (PMID 24376792)
- the compound promotes the reaction [CEBPD protein binds to EDN1 promoter] (PMID 24376792)
- the compound results in increased localization of and results in increased activity of CEBPD protein (PMID 24376792)
- pyrazolanthrone inhibits the reaction [the compound results in increased localization of and results in increased activity of CEBPD protein] (PMID 24376792)
- SB 203580 inhibits the reaction [the compound results in increased localization of and results in increased activity of CEBPD protein] (PMID 24376792)
- U 0126 inhibits the reaction [the compound results in increased localization of and results in increased activity of CEBPD protein] (PMID 24376792)
- the compound promotes the reaction [TCF19 protein binds to CHD2 protein] (PMID 29042441)
- the compound inhibits the reaction [daidzein results in increased activity of CKB protein] (PMID 16621514)
- the compound inhibits the reaction [Dihydrotestosterone results in increased activity of CKB protein] (PMID 16621514)
- the compound inhibits the reaction [Estradiol results in increased activity of CKB protein] (PMID 16621514)
- the compound inhibits the reaction [Genistein results in increased activity of CKB protein] (PMID 16621514)
- 2-(2-amino-3-methoxyphenyl)-4H-1-benzopyran-4-one inhibits the reaction [Phytic Acid inhibits the reaction [the compound results in decreased expression of COL1A1 mRNA]] (PMID 38000455)
- DKK1 protein inhibits the reaction [the compound results in increased expression of COL1A1 mRNA] (PMID 29163160)
- Melatonin inhibits the reaction [the compound results in decreased expression of COL1A1 mRNA] (PMID 38000455)
- MIR142 affects the reaction [TAOK1 mRNA alternative form affects the reaction [the compound results in increased expression of COL1A1 protein]] (PMID 38124441)
- MIR142 inhibits the reaction [the compound results in increased expression of COL1A1 protein] (PMID 38124441)
- Phytic Acid inhibits the reaction [the compound results in decreased expression of COL1A1 mRNA] (PMID 38000455)
- SOX6 protein inhibits the reaction [MIR142 inhibits the reaction [the compound results in increased expression of COL1A1 protein]] (PMID 38124441)
- TAOK1 mRNA alternative form affects the reaction [the compound results in increased expression of COL1A1 protein] (PMID 38124441)
- Troglitazone inhibits the reaction [the compound results in increased expression of COL1A2 mRNA] (PMID 17199790)
- MIR142 affects the reaction [TAOK1 mRNA alternative form affects the reaction [the compound results in increased expression of COL4A1 protein]] (PMID 38124441)
- MIR142 inhibits the reaction [the compound results in increased expression of COL4A1 protein] (PMID 38124441)
- SOX6 protein inhibits the reaction [MIR142 inhibits the reaction [the compound results in increased expression of COL4A1 protein]] (PMID 38124441)
- TAOK1 mRNA alternative form affects the reaction [the compound results in increased expression of COL4A1 protein] (PMID 38124441)
- [the compound co-treated with Palmitic Acid] results in decreased expression of COX4I1 mRNA (PMID 39265716)
- [the compound co-treated with Palmitic Acid] results in decreased expression of COX4I1P1 mRNA (PMID 39265716)
- 2-(2,6-dimethyl-4-(3-(4-(methylthio)phenyl)-3-oxo-1-propenyl)phenoxyl)-2-methylpropanoic acid affects the reaction [[osteum co-treated with Palmitic Acid co-treated with the compound co-treated with INS protein co-treated with TNF protein co-treated with IL1B protein co-treated with TNF protein] affects the expression of CPT1A mRNA] (PMID 32613381)
- Bezafibrate affects the reaction [[osteum co-treated with Palmitic Acid co-treated with the compound co-treated with INS protein co-treated with TNF protein co-treated with IL1B protein co-treated with TNF protein] affects the expression of CPT1A mRNA] (PMID 32613381)
- Ditiocarb inhibits the reaction [YY1 protein inhibits the reaction [jujuboside A inhibits the reaction [Fatty Acids, Nonesterified promotes the reaction [the compound results in decreased expression of CPT1A protein]]]] (PMID 39059604)
- Fatty Acids, Nonesterified promotes the reaction [the compound results in decreased expression of CPT1A protein] (PMID 39059604)
- Fenofibrate affects the reaction [[osteum co-treated with Palmitic Acid co-treated with the compound co-treated with INS protein co-treated with TNF protein co-treated with IL1B protein co-treated with TNF protein] affects the expression of CPT1A mRNA] (PMID 32613381)
- jujuboside A inhibits the reaction [Fatty Acids, Nonesterified promotes the reaction [the compound results in decreased expression of CPT1A protein]] (PMID 39059604)
- lanifibranor affects the reaction [[osteum co-treated with Palmitic Acid co-treated with the compound co-treated with INS protein co-treated with TNF protein co-treated with IL1B protein co-treated with TNF protein] affects the expression of CPT1A mRNA] (PMID 32613381)
- [osteum co-treated with Palmitic Acid co-treated with the compound co-treated with INS protein co-treated with TNF protein co-treated with IL1B protein co-treated with TNF protein] affects the expression of CPT1A mRNA (PMID 32613381)
- Pioglitazone affects the reaction [[osteum co-treated with Palmitic Acid co-treated with the compound co-treated with INS protein co-treated with TNF protein co-treated with IL1B protein co-treated with TNF protein] affects the expression of CPT1A mRNA] (PMID 32613381)
- (R)-2-(3-((benzoxazol-2-yl-d4 (3-(4-methoxyphenoxy-d7)propyl)amino)methyl)phenoxy) butanoic acid affects the reaction [[osteum co-treated with Palmitic Acid co-treated with the compound co-treated with INS protein co-treated with TNF protein co-treated with IL1B protein co-treated with TNF protein] affects the expression of CPT1A mRNA] (PMID 32613381)
- Rosiglitazone affects the reaction [[osteum co-treated with Palmitic Acid co-treated with the compound co-treated with INS protein co-treated with TNF protein co-treated with IL1B protein co-treated with TNF protein] affects the expression of CPT1A mRNA] (PMID 32613381)
- saroglitazar affects the reaction [[osteum co-treated with Palmitic Acid co-treated with the compound co-treated with INS protein co-treated with TNF protein co-treated with IL1B protein co-treated with TNF protein] affects the expression of CPT1A mRNA] (PMID 32613381)
- YY1 protein inhibits the reaction [jujuboside A inhibits the reaction [Fatty Acids, Nonesterified promotes the reaction [the compound results in decreased expression of CPT1A protein]]] (PMID 39059604)
- [the compound co-treated with Palmitic Acid] results in decreased expression of CPT2 mRNA (PMID 39265716)
- Desipramine inhibits the reaction [the compound results in increased activity of CS protein] (PMID 32481596)
- DKK1 protein inhibits the reaction [the compound results in increased expression of CTNNB1 mRNA] (PMID 29163160)
- DKK1 protein inhibits the reaction [the compound results in increased expression of CTNNB1 protein] (PMID 29163160)
- [the compound co-treated with ICG 001] results in decreased expression of CTNNB1 protein (PMID 35385194)
- [ICG 001 co-treated with the compound] affects the localization of CTNNB1 protein (PMID 35385194)
- Panax notoginseng extract inhibits the reaction [the compound affects the localization of CTNNB1 protein] (PMID 35385194)
- Panax notoginseng extract inhibits the reaction [[the compound co-treated with ICG 001] results in decreased expression of CTNNB1 protein] (PMID 35385194)
- Panax notoginseng extract inhibits the reaction [the compound results in decreased expression of CTNNB1 protein] (PMID 35385194)
- Panax notoginseng extract inhibits the reaction [[ICG 001 co-treated with the compound] affects the localization of CTNNB1 protein] (PMID 35385194)
- Melatonin inhibits the reaction [[Oxygen deficiency co-treated with the compound deficiency] results in increased expression of CTSB protein] (PMID 21392095)
- [Oxygen deficiency co-treated with the compound deficiency] results in increased expression of CTSB protein (PMID 21392095)
- 2-(2-amino-3-methoxyphenyl)-4H-1-benzopyran-4-one inhibits the reaction [the compound results in increased expression of CX3CL1 mRNA] (PMID 19132243)
- 2-(2-amino-3-methoxyphenyl)-4H-1-benzopyran-4-one inhibits the reaction [the compound results in increased expression of CX3CL1 protein] (PMID 19132243)
- Clofibrate inhibits the reaction [the compound results in increased expression of CX3CL1 mRNA] (PMID 19132243)
- Clofibrate inhibits the reaction [the compound results in increased expression of CX3CL1 protein] (PMID 19132243)
- Fenofibrate inhibits the reaction [the compound results in increased expression of CX3CL1 mRNA] (PMID 19132243)
- Fenofibrate inhibits the reaction [the compound results in increased expression of CX3CL1 protein] (PMID 19132243)
- SB 203580 inhibits the reaction [the compound results in increased expression of CX3CL1 mRNA] (PMID 19132243)
- SB 203580 inhibits the reaction [the compound results in increased expression of CX3CL1 protein] (PMID 19132243)
- Captopril inhibits the reaction [the compound results in increased expression of CXCL3 mRNA] (PMID 38115276)
- huai qi huang inhibits the reaction [the compound results in increased expression of CXCL3 mRNA] (PMID 38115276)
- 2-(2,6-dimethyl-4-(3-(4-(methylthio)phenyl)-3-oxo-1-propenyl)phenoxyl)-2-methylpropanoic acid inhibits the reaction [[osteum co-treated with Palmitic Acid co-treated with the compound co-treated with INS protein co-treated with TNF protein co-treated with IL1B protein co-treated with TNF protein] results in increased secretion of CXCL5 protein] (PMID 32613381)
- Bezafibrate inhibits the reaction [[osteum co-treated with Palmitic Acid co-treated with the compound co-treated with INS protein co-treated with TNF protein co-treated with IL1B protein co-treated with TNF protein] results in increased secretion of CXCL5 protein] (PMID 32613381)
- lanifibranor inhibits the reaction [[osteum co-treated with Palmitic Acid co-treated with the compound co-treated with INS protein co-treated with TNF protein co-treated with IL1B protein co-treated with TNF protein] results in increased secretion of CXCL5 protein] (PMID 32613381)
- [osteum co-treated with Palmitic Acid co-treated with the compound co-treated with INS protein co-treated with TNF protein co-treated with IL1B protein co-treated with TNF protein] results in increased expression of CXCL5 mRNA (PMID 32613381)
- [osteum co-treated with Palmitic Acid co-treated with the compound co-treated with INS protein co-treated with TNF protein co-treated with IL1B protein co-treated with TNF protein] results in increased secretion of CXCL5 protein (PMID 32613381)
- Pioglitazone inhibits the reaction [[osteum co-treated with Palmitic Acid co-treated with the compound co-treated with INS protein co-treated with TNF protein co-treated with IL1B protein co-treated with TNF protein] results in increased secretion of CXCL5 protein] (PMID 32613381)
- (R)-2-(3-((benzoxazol-2-yl-d4 (3-(4-methoxyphenoxy-d7)propyl)amino)methyl)phenoxy) butanoic acid inhibits the reaction [[osteum co-treated with Palmitic Acid co-treated with the compound co-treated with INS protein co-treated with TNF protein co-treated with IL1B protein co-treated with TNF protein] results in increased secretion of CXCL5 protein] (PMID 32613381)

Compound: Glucose (MeSH D005947)
